# STRASSER_ELF3X23-TEMPERATURE_DN

Organism: Arabidopsis thaliana
Source: PlantGSEA

Down-regulated genotype (elf3) x temperature of 23 interaction (p<0.01, uncorrected) (Table S4 PubmedID:19187043)

Plants regulate their time to flowering by gathering information from the environment. Photoperiod and temperature are among the most important environmental variables. Sub-optimal, but not near-freezing, temperatures regulate flowering through the thermosensory pathway, which overlaps with the autonomous pathway. Here we show that ambient temperature regulates flowering by two genetically distinguishable pathways, one requiring TFL1 and another requiring ELF3. The delay in flowering time observed at lower temperatures was partially suppressed in single elf3 and tfl1 mutants, whereas double elf3 tfl1 mutants were insensitive to temperature. tfl1 mutations abolished the temperature response in cryptochrome mutants that are deficient in photoperiod perception, but not in phyB mutants, which have a constitutive photoperiodic response. In contrast to tfl1, elf3 mutations were able to suppress the temperature response in phyB mutants, but not in cryptochrome mutants. Gene expression profiles revealed that the tfl1 and elf3 effects are due to the activation of different sets of genes, and identified CCA1 and SOC1/AGL20 as being important cross-talk points. Finally, genome-wide gene expression analysis strongly suggests a general and complementary role for ELF3 and TFL1 in temperature signalling

Genes (52):
AT1G23390, PFA-DSP4, LNG2, AT1G02060, AT1G67470, SRG3, AT4G32230, SQD1, AT5G20790, AT5G52190, TT8, SPX1, AT1G16500, AT1G68110, CIPK20, AT3G60480, SURF1, AT2G22200, AT1G65560, AT5G52050, SEP4, COL9, AT2G05540, KUF1, CCA1,
AT2G35480, AT1G68340, AT4G26950, PRK2A, AT3G54500, CYP94B3, MYB3, GSTF14, SULTR1;3, PUB19, OFP15, ETP1, AT2G48080, CRR42, AT1G01240, AT1G49570, PAP17, IPT8, AT1G24575, SQD2, AT2G23440, MYBL2, AT1G56150, AT1G24735, AT1G77400,
CIPK12, LOX2

Authors: Liming Lai and Xijin Ge
Collection: Literature
